Updates on the Functions and Molecular Mechanisms of the Genes Involved in Aspergillus flavus Development and Biosynthesis of Aflatoxins
Updates on the Functions and Molecular Mechanisms of the Genes Involved in Aspergillus flavus Development and Biosynthesis of Aflatoxins. Elisabeth Tumukunde, et al. J Fungi (Basel). 2021 Aug;7(8):666. PMC8401812, F2

Illustration of the Slt2-MAPK signaling pathway in A. flavus. Signals are initiated at the plasma membrane (PM) through the cell-surface sensors Wscs, Mid2, and Mtl1. The extracellular domains of these proteins are highly O-mannosylated. Together with PI4, 5P2, which recruits the Rom1/Rom2 guanine nucleotide exchange factors (GEFs) to the plasma membrane, the sensors stimulate nucleotide exchange on Rho1. Two transcription factors, Rlm1 and SBF (Swi4/Swi6), are activated by the pathway. Skn7 may also contribute to the cell wall integrity transcriptional program.

Candidate Homo sapiens genes, from OCR of the figure and alias matching: MID2, ROM1, MAPK1, MAPK3, MAPK11, MAPK12, MAPK13, MAPK14, MAPK8, MAPK9, MAPK10, RIMS1, MAP2K2, MAP2K1, SMARCA1, BCL2L13, PIWIL2, SCAND1, SNX9, SERPINA4
